5-Methyl-pyrrole-2-carboxyl-[pcp] (cpd13441) in ModelSEED biochemistry

formula C6H6NORS, charge 0, mass 141.0; SMILES *SC(=O)c1ccc(C)[nH]1

KEGG C12484

Formed in:
- S-Adenosyl-L-methionine + Pyrrole-2-carboxyl-[pcp] <=> S-Adenosyl-homocysteine + H+ + 5-Methyl-pyrrole-2-carboxyl-[pcp] (rxn07153)
Consumed in:
- Coumermycin D + 2 5-Methyl-pyrrole-2-carboxyl-[pcp] <=> Coumermycin (rxn07166)
- Novclobiocin 104 + 5-Methyl-pyrrole-2-carboxyl-[pcp] <=> Clorobiocin (rxn07167)